# mitochondrial import inner membrane translocase subunit TIM10B
KEGG ortholog K17779
Symbol: TIM10B

Functional classification:
- KEGG Orthology (KO) > Brite Hierarchies > Protein families: genetic information processing > Mitochondrial biogenesis
- KEGG Orthology (KO) > Brite Hierarchies > Protein families: signaling and cellular processes > Transporters
- Mitochondrial biogenesis > Mitochondrial protein import machinery > Inter membrane space > Transporter inner membrane (TIM) 9/10 complex
- Transporters > Other transporters > Primary active transporters

Genes in model organisms:
- Homo sapiens (human): TIMM10B
- Mus musculus (house mouse): Timm10b
- Drosophila melanogaster (fruit fly): Tim9b
- Rattus norvegicus (rat): Timm10b
- Danio rerio (zebrafish): timm10b

References:
- Muhlenbein N et al. Organization and function of the small Tim complexes acting along the import pathway of metabolite carriers into mammalian mitochondria. J Biol Chem 279:13540-6 (2004) doi:10.1074/jbc.M312485200
